Organism: Homo sapiens

Regulation collected from pathway and interaction resources:
- AR (Androgen receptor) regulates transcription of [this gene product] [HTRIdb; PMID 20610535]
- FOXP3 (Forkhead box protein P3) regulates transcription of [this gene product] [HTRIdb; PMID 20554955]
- hsa-miR-145 targets the mRNA of [this gene product] [miRecords; PMID 19915607]
- hsa-miR-27a targets the mRNA of [this gene product] [miRTarBase; PMID 34239673]
- Binding partners, no direction known: PHLPP1 [HINT, InnateDB; PMID 19615732, 22391563, 27880917, 33961781]; WDR20 [HINT, HuRI, IntAct; PMID 19615732, 33961781, 32296183]; WDR48 [DIP, HINT, Lit-BM-17; PMID 26388029, 19615732, 31632687, 33961781, 19075014, 21183687, 24850727, 25744535, 26186194, 27463890]

Intercellular roles and location: intracellular

Target: USP46
Identifier: P62068
Protein name: Ubiquitin carboxyl-terminal hydrolase 46